An enzyme

This enzyme is Transferred to.
EC 1.99.1.9
